MNXR159032: Beta-ketoacyl CoA thiolase (14:1 3-oxo-(5Z))

Reaction: 3-oxo-(5Z)-tetradecenoyl-CoA (MNXM1091913) + CoA (MNXM727276) = (3Z)-dodecenoyl-CoA (MNXM1103969) + acetyl-CoA (MNXM1104266)
Not balanced or not checked.
Compounds:
- 3-oxo-(5Z)-tetradecenoyl-CoA (MNXM1091913; biggM:3otd5coa)
- CoA (MNXM727276; chebi:57287), C21H32N7O16P3S, charge -4, SMILES CC(C)(COP(=O)([O-])OP(=O)([O-])OC[C@H]1O[C@@H](N2C=NC3=C2N=CN=C3N)[C@H](O)[C@@H]1OP(=O)([O-])[O-])[C@@H](O)C(=O)NCCC(=O)NCCS
- (3Z)-dodecenoyl-CoA (MNXM1103969; chebi:58543), C33H52N7O17P3S, charge -4, SMILES CCCCCCCC/C=C\CC(=O)SCCNC(=O)CCNC(=O)[C@H](O)C(C)(C)COP(=O)([O-])OP(=O)([O-])OC[C@H]1O[C@@H](N2C=NC3=C2N=CN=C3N)[C@H](O)[C@@H]1OP(=O)([O-])[O-]
- acetyl-CoA (MNXM1104266; chebi:57288), C23H34N7O17P3S, charge -4, SMILES CC(=O)SCCNC(=O)CCNC(=O)[C@H](O)C(C)(C)COP(=O)([O-])OP(=O)([O-])OC[C@H]1O[C@@H](N2C=NC3=C2N=CN=C3N)[C@H](O)[C@@H]1OP(=O)([O-])[O-]

The same reaction in each source database:
- BiGG KAT141_3OXO5Z_m (Beta-ketoacyl CoA thiolase (14:1 3-oxo-(5Z))): Acetyl-CoA + 3-dodecenoyl CoA = Coenzyme A + 3-oxo-(5Z)-tetradecenoyl-CoA
